Regulated operon: yqkD
Species: Bacillus subtilis 168
Database: DBTBS 4.1

Genes
Genes Synonyms Direction Genome position Function COG ID
yqkD
+ 2460664..2461581 COG1073R

Operon evidence: Northern blotting; upstream and downstream genes are on the opposite strand
Reference: BSORF

Promoters

No Data

Terminator

Terminator sequence Absolute position Position from stop codon Free energy [kcal/mol] Downstream of
CGAAAGGCCTCTTCGGCTCTTTCGCTTTTTTATG
     >>>>     <<<<
2461592..2461604
11..23
-7.6
yqkD
